Pathway figure: The metabolic pathway of gemcitabine and gemcitabine prodrugs with relevant enzymes
Paper: Potential Development of Tumor-Targeted Oral Anti-Cancer Prodrugs: Amino Acid and Dipeptide Monoester Prodrugs of Gemcitabine. Yasuhiro Tsume, et al. Molecules. 2017 Aug;22(8):1322. PMC5826767, Figure 1
